SynGO synapse annotation of Gabra4
Organism: Rattus norvegicus
Type: Gene Ontology causal activity model
Rationale: Fig.6: "Postembedding immunogold labeling reveals a change in α4 but not in δ subunit location from perisynaptic to synaptic sites in the molecular layer of the dentate gyrus after CIE treatment." 6/12/2017 Pim - importatnt to note here is that small basic amounts of alpha4 are present in the postsynaptic specialization and that these levels are increased by EtOH exposure.. Experimental description: " Male Sprague Dawley rats (170-190 g) were housed in the vivarium under a 12 h light/dark cycle..."

Annotated activities:
1. activity of Gabra4 [electron microscopy, immunodetection assay: PMID 16467523]
   occurs in: postsynaptic specialization membrane (part of GABA-ergic synapse (part of hippocampal formation)) [PMID 16467523]

Gene products: Gabra4